Aging-driven dual-track degeneration of immune and nervous systems and their synergistic mechanisms in myasthenia gravis pathogenesis
Neuroinflammation: a critical bridge linking peripheral pathology and age-related degeneration in myasthenia gravis. Fan-yu Liu, et al. Front Med (Lausanne). 2026 May 01;13(NA). PMC13175833, F4

Aging-driven dual-track degeneration of immune and nervous systems and their synergistic mechanisms in myasthenia gravis pathogenesis. Aging drives myasthenia gravis (MG) pathogenesis through two interconnected pathways—immunosenescence and neurodegeneration—that form a self-reinforcing cycle culminating in neuromuscular junction (NMJ) structural and functional failure. (A) Immunosenescence pathological alterations: aging induces comprehensive immune system dysfunction through multiple mechanisms: thymic involution and T cell dysfunction: progressive thymic atrophy (reducing to 10%−15% of original volume by age 60) drastically decreases naive T cell generation and T cell receptor (TCR) repertoire diversity, impairing immune recognition capacity and skewing toward pro-inflammatory phenotypes. Immune tolerance collapse: despite maintained numbers, regulatory T cells (Tregs) exhibit impaired suppressive function with unstable Foxp3 expression and reduced IL-10/TGF-β secretion, causing both central and peripheral tolerance failure and allowing autoreactive T cell escape. B cell reprogramming and autoantibody production: altered B cell pool composition with abnormal germinal center reactions leads to selective expansion of autoreactive clones, directly causing pathogenic autoantibody production (anti-AChR, anti-MuSK, anti-LRP4) in MG. Inflammaging: senescence-associated secretory phenotype (SASP) factors create chronic low-grade systemic inflammation, maintaining autoimmune responses while increasing blood-nerve barrier permeability. Innate immune cells (macrophages, dendritic cells, NK cells) shift toward pro-inflammatory phenotypes with reduced regulatory functions. (B) Neurodegeneration and NMJ integrity loss: age-related nervous system changes cause comprehensive NMJ degeneration: neuronal morphological decline: motor neurons undergo reduced dendritic complexity (30–50% spine loss), axonal thinning, segmental demyelination, and 30–40% neuronal loss by age 70, directly impairing signal transmission to NMJ. Synaptic dysfunction: decreased synaptic vesicle numbers and cycling efficiency, reduced active zones and calcium channel function, lowered postsynaptic AChR density, and impaired synaptic plasticity (LTP/LTD) collectively reduce NMJ transmission efficiency and adaptability. NMJ structural fragility: postsynaptic fold simplification, reduced contact area, widened synaptic cleft, synaptic uncoupling, endplate fragmentation, and declined Schwann cell function render NMJ highly vulnerable to immune attack. Mitochondrial dysfunction cascade: aging mitochondria exhibit decreased oxidative phosphorylation efficiency causing ATP insufficiency, increased electron leakage producing excessive ROS, impaired calcium buffering causing homeostasis disruption, and failed quality control (mitophagy) leading to damaged mitochondria accumulation. These alterations trigger oxidative stress-inflammation-apoptosis vicious cycles, causing lipid peroxidation, protein aggregation, DNA damage, NF-κB activation, and ultimately motor neuron apoptosis, resulting in postsynaptic membrane destruction and AChR loss. (C) Synergistic amplification effects: immunosenescence and neurodegeneration interact through multiple mechanisms forming a “double hit”: targeted immune attack: autoreactive lymphocytes specifically target already-fragile NMJ self-antigens, with tolerance defects preventing clearance. Pathogenic autoantibodies destroy vulnerable NMJ through CDC, ADCC, and receptor internalization mechanisms. Inflammatory toxicity amplification: systemic pro-inflammatory cytokines (TNF-α, IL-1β, IL-6) penetrate compromised blood-nerve barriers, producing additional toxicity on energy-deficient, oxidatively-stressed aging neurons, while activating glia to establish persistent neuroinflammatory microenvironments. Metabolic-immune vicious cycle: aging neurons release DAMPs (mtDNA, ATP, HMGB1) that activate innate immunity via TLRs and inflammasomes, creating positive feedback loops amplifying NMJ destruction. Dual repair failure: combined immunosenescence (reduced M2 macrophages, Tregs) and neural aging (decreased axonal regeneration, synaptic plasticity, satellite cell potential) mean even mild immune attacks cause irreversible damage. This dual-track degeneration model explains MG's elderly onset peak (60–80 years) with severe symptoms and poor treatment responses, while providing theoretical foundations for precision therapies combining immunomodulation and neuroprotection in elderly MG patients. Created with Figdraw (www.figdraw.com)
